ANXA1: pathway-derived functional interactions
Reactome functional interaction network. Organism: Homo sapiens.

- ANXA1 is acted on by [catalysis, shared input] CYSLTR1, CYSLTR2.
- ANXA1 is acted on by [expression control] FOS, JUN, JUND.
- ANXA1 is functionally linked, without direction, to [same complex, shared input] ANXA2, ANXA6, CAV3, DYSF, FPR2, FPR3, GNA11, GNA14, GNA15, GNAI1, GNAI2, GNAI3, GNAQ, GNAT3, GNB1, GNG2, TRIM72.
- ANXA1 is inhibited by (-) [inhibition] GPSM1, GPSM3.